Organism: Homo sapiens
Source: CellPhoneDB v5

Ligand -> receptor pairs (+ joins subunits):
1. 22Hydroxycholesterol (made or released through CYP11A1) -> NR1H4 (ligand-receptor)
2. 22Hydroxycholesterol (made or released through CYP3A4) -> NR1H4 (ligand-receptor)
3. 5alphaDihydroprogesterone (made or released through DHRS9) -> PGR (ligand-receptor)
4. AldosteroneCorticosterone (made or released through CYP11B2) -> NR3C1 (ligand-receptor)
5. AldosteroneCorticosterone (made or released through CYP11B2) -> NR3C2 (ligand-receptor)
6. Androstenedione (made or released through CYP17A1) -> AR (ligand-receptor)
7. Androsterone (made or released through HSD17B6) -> NR1H4 (ligand-receptor)
8. Calcitriol (made or released through CYP27B1) -> VDR (ligand-receptor)
9. Corticosterone (made or released through CYP11B1) -> NR3C1 (ligand-receptor)
10. Corticosterone (made or released through CYP11B1) -> NR3C2 (ligand-receptor; PMID 3037703)
11. Desoxycorticosterone (made or released through CYP21A2) -> NR3C2 (ligand-receptor)
12. Dihydrotestosterone (made or released through SRD5A1) -> AR (ligand-receptor)
13. Dihydrotestosterone (made or released through SRD5A2) -> AR (ligand-receptor)
14. Dihydrotestosterone (made or released through SRD5A3) -> AR (ligand-receptor)
15. Estradiol (made or released through CYP19A1) -> NR1I2 (ligand-receptor)
16. Estradiol (made or released through CYP19A1) -> ESR1 (ligand-receptor)
17. Estradiol (made or released through CYP19A1) -> ESR2 (ligand-receptor)
18. Estradiol (made or released through CYP19A1) -> GPER1 (ligand-receptor)
19. Pregnenolone (made or released through CYP11A1+FDX2+FDX1+FDXR) -> NR1I2 (ligand-receptor)
20. Testosterone (made or released through AKR1D1) -> AR (ligand-receptor)
21. Testosterone (made or released through HSD17B12) -> AR (ligand-receptor)
22. Testosterone (made or released through HSD17B3) -> AR (ligand-receptor)

Ligand-side genes: AKR1D1 (Aldo-keto reductase family 1 member D1); CYP11A1 (Cholesterol side-chain cleavage enzyme, mitochondrial); CYP11B1 (Cytochrome P450 11B1, mitochondrial); CYP11B2 (Cytochrome P450 11B2, mitochondrial); CYP17A1 (Steroid 17-alpha-hydroxylase/17,20 lyase); CYP19A1 (Aromatase); CYP21A2 (Steroid 21-hydroxylase); CYP27B1 (25-hydroxyvitamin D-1 alpha hydroxylase, mitochondrial); CYP3A4 (Cytochrome P450 3A4); DHRS9 (Dehydrogenase/reductase SDR family member 9); FDX1 (Adrenodoxin, mitochondrial); FDX2 (Ferredoxin-2, mitochondrial); FDXR (NADPH:adrenodoxin oxidoreductase, mitochondrial); HSD17B12 (Very-long-chain 3-oxoacyl-CoA reductase); HSD17B3 (17-beta-hydroxysteroid dehydrogenase type 3); HSD17B6 (17-beta-hydroxysteroid dehydrogenase type 6); SRD5A1 (3-oxo-5-alpha-steroid 4-dehydrogenase 1); SRD5A2 (3-oxo-5-alpha-steroid 4-dehydrogenase 2); SRD5A3 (Polyprenal reductase)
Receptor genes: AR (Androgen receptor); ESR1 (Estrogen receptor); ESR2 (Estrogen receptor beta); GPER1 (G protein-coupled estrogen receptor 1); NR1H4 (Bile acid receptor); NR1I2 (Nuclear receptor subfamily 1 group I member 2); NR3C1 (Glucocorticoid receptor); NR3C2 (Mineralocorticoid receptor); PGR (Progesterone receptor); VDR (Vitamin D3 receptor)

Signalling family: Signaling by Steroids